Abortive elongation of HIV-1 transcript in the absence of Tat

Organism: Homo sapiens
Source: Reactome R-HSA-167242

Part of: HIV Transcription Elongation

This event was inferred from the corresponding Reactome human Poll II transcription elongation event. The details specific to HIV-1 transcription elongation are described below. In the absence of the HIV-1 Tat protein, the RNA Pol II complexes associated with the HIV-1 template are non-processive. RNA Pol II is arrested after promoter clearance by the negative transcriptional elongation factors DSIF and NELF as occurs during early elongation of endogenous templates (Wada et al, 1998; Yamaguchi et al. 1999). This arrest cannot be overcome by P-TEFb mediated phosphorylation in the absence of Tat however, and elongation aborts resulting in the accumulation of short transcripts (Kao et al., 1987).
PMID: 10199401, 2825027, 9450929

Steps in order:

1. Limited elongation of the HIV-1 transcript
In the absence of Tat, transcriptional elongation beyond position +59 does not occur (Kao et al., 1987).
NTP(4-) + DSIF:NELF:early elongation complex → DSIF:NELF:early elongation complex after limited nucleotide addition
Compartment: nucleoplasm
Where:
  NTP(4-) = nucleoside 5'-triphoshate(4-)
  DSIF:NELF:early elongation complex = complex of RNA Pol II (hypophosphorylated) complex bound to DSIF protein, NELF complex
  RNA Pol II (hypophosphorylated) complex bound to DSIF protein = complex of RNA Pol II (hypophosphorylated):capped pre-mRNA complex, DSIF complex
  RNA Pol II (hypophosphorylated):capped pre-mRNA complex = complex of RNA Polymerase II holoenzyme complex (hypophosphorylated):TFIIF complex, Cap Binding Complex (CBC), CTDP1, capped HIV-1 pre-mRNA
  RNA Polymerase II holoenzyme complex (hypophosphorylated):TFIIF complex = complex of POLR2J, TFIIF, POLR2G, POLR2H, POLR2E, POLR2L, POLR2B, POLR2K, POLR2I, POLR2D, POLR2F, POLR2C, p-S5(CTD)-POLR2A
  TFIIF = complex of GTF2F2, GTF2F1
  p-S5(CTD)-POLR2A: with O-phospho-L-serine at 1843, O-phospho-L-serine at 1850, O-phospho-L-serine at 1857, O-phospho-L-serine at 1864, O-phospho-L-serine at 1871, O-phospho-L-serine at 1878, O-phospho-L-serine at 1892, O-phospho-L-serine at 1899, O-phospho-L-serine at 1906, O-phospho-L-serine at 1913, O-phospho-L-serine at 1920, O-phospho-L-serine at 1927, O-phospho-L-serine at 1934
  Cap Binding Complex (CBC) = complex of NCBP2, NCBP1
  DSIF complex = complex of SUPT4H1, p-SUPT5H
  p-SUPT5H: with phosphorylated residue
  NELF complex = complex of NELFB, NELFA, NELFE, NELFCD
  DSIF:NELF:early elongation complex after limited nucleotide addition = complex of NTP(4-), RNA Pol II (hypophosphorylated) complex bound to DSIF protein, NELF complex
PMID: 2825027
Follows, from another pathway: Formation of DSIF:NELF:HIV-1 early elongation complex (in Formation of the HIV-1 Early Elongation Complex)
Next: step 2
Leads on, in another pathway, to: 2-4 nt.backtracking of Pol II complex on the HIV-1 template leading to elongation pausing (in Pausing and recovery of HIV elongation); 7-14 nt. Backtracking of Pol II complex on the HIV-1 template leading to elongation arrest (in HIV elongation arrest and recovery)

2. Separation of abortive HIV-1 transcript from template
At the beginning of this reaction, 1 molecule of 'DSIF:NELF:early elongation complex after limited nucleotide addition' is present. At the end of this reaction, 1 molecule of 'Early elongation complex with separated aborted transcript' is present.
This reaction takes place in the 'nucleus'.
DSIF:NELF:early elongation complex after limited nucleotide addition → Early elongation complex with separated aborted transcript
Compartment: nucleoplasm
Where:
  Early elongation complex with separated aborted transcript = complex of NTP(4-), RNA Pol II (hypophosphorylated) complex bound to DSIF protein, NELF complex
PMID: 12676794

Genes (23): CTDP1, GTF2F1, GTF2F2, NCBP1, NCBP2, NELFA, NELFB, NELFCD, NELFE, POLR2A, POLR2B, POLR2C, POLR2D, POLR2E, POLR2F, POLR2G, POLR2H, POLR2I, POLR2J, POLR2K, POLR2L, SUPT4H1, SUPT5H